Organism: Saccharomyces cerevisiae S288C
Source: Gene Ontology annotations (SGD)

Activated targets (1):
- SMK1 (S000006258), mitogen-activated protein kinase SMK1: target of protein kinase activator activity, direct assay, PMID 28223369

Protein: SSP2
Regulator gene: S000005768, Ssp2p
